Complex: ProTalpha C7 complex
Species: Homo sapiens
Database: CORUM
Synonyms: PTMA-ANP32A-ANP32B complex
Functions: cell population proliferation; negative regulation of apoptotic process
Cell line: proliferating FT Jurkat cells
Purification: cross-linking study; mass spectrometry studies of complexes
Reference: PMID 29106904

Subunits (3):
- ANP32B (acidic nuclear phosphoprotein 32 family member B): Acidic leucine-rich nuclear phosphoprotein 32 family member B
- PTMA (prothymosin alpha): Prothymosin alpha
- ANP32A (acidic nuclear phosphoprotein 32 family member A): Acidic leucine-rich nuclear phosphoprotein 32 family member A
